glucose and glucose-1-phosphate degradation

Organism: Arabidopsis thaliana
Source: AraCyc PMN 17

Identifier: GLUCOSE1PMETAB-PWY
Pathway class: Sugar Degradation
References: PMID 1648777, 9023215, 19028900, 3926746, 4625870, 14882337, 20215780, 14275652, 12782623

Summary:
Supporting evidence for this pathway in Arabidopsis thaliana col: Enzyme(s) that catalyzes one or more of the key reactions in this pathway were predicted in Arabidopsis thaliana col. Summary from MetaCyc: General Background It is well known that Escherichia coli can use glucose as a sole source of carbon and energy. The D isomer of glucose is widely found in nature and D-glucopyranose is predominant in aqueous solution. Exogenous D-glucopyranose enters the cell through outer membrane porins and is then actively transported into the cell via the inner membrane phosphotransferase system (PTS) which transforms it into D-glucopyranose 6-phosphate as it crosses the cell membrane. D-glucopyranose 6-phosphate is also produced biosynthetically during gluconeogenesis. D-glucopyranose 6-phosphate is one of the basic precursor metabolites for biosynthetic pathways. It is also a substrate for the central degradative pathways glycolysis and the pentose phosphate cycle. Escherichia coli can also grow on exogenously supplied glucose-1-phosphate (minimal medium containing glucose 1-phosphate) as sole carbon source [PMID 1648777]. Endogenous α-D-glucopyranose 1-phosphate is an intermediate in the metabolism of glycogen and D-galactose. It is a building block for the sugar nucleotide UDP-α-D-glucose, which is used in some biosynthetic pathways. Reviewed by Mayer, C. and W. Boos in (see below). About This Pathway Substrates D-glucopyranose and α-D-glucopyranose 1-phosphate may be derived from exogenous sources, or endogenously produced, as indicated by the input pathway links. In general, the ability to utilize sugars and their modes of utilization are strain-dependent in Escherichia coli. Exogenous β-D-glucopyranose uptake via the PTS curbs the utilization of other exogenous sugars, which is known as the glucose effect. This effect is lost if β-D-glucopyranose becomes limiting. Under these conditions β-D-glucopyranose can also enter the cell without phosphorylation, via outer membrane porins and the Mgl ABC transporter (not shown). Endogenous β-D-glucopyranose can be produced by pathways for the degradation of glucose-containing disaccharides such as maltose (see pathway glycogen degradation I) α,α-trehalose, α-lactose and melibiose, as shown in the pathway links. In contrast to exogenous β-D-glucopyranose which is phosphorylated by the PTS, endogenous β-D-glucopyranose is phosphorylated by glucokinase before entering central metabolism, as shown in the pathway links (in [PMID 9023215]). More recently, a role for glucokinase and glucose in a complex regulatory mechanism for maltose utilization involving Glk, MalT, Mlc and PtsG has been proposed [PMID 19028900]. It is possible that high levels of β-D-glucopyranose could accumulate inside the cell under certain conditions. It has been shown that the maltose acetyltransferase product of gene maa efficiently acetylates both maltose and β-D-glucopyranose (not shown). Evidence suggests that acetylation could be a detoxification mechanism in which acetylated β-D-glucopyranose diffuses from the cell [PMID 7012137, 1856235]. There is evidence that β-D-glucopyranose can be oxidized to D-glucono-1,5-lactone (glucono-δ-lactone) by inner membrane glucose dehydrogenase. However, the fate of the D-glucono-1,5-lactone remains unclear. It has been reported that membrane vesicles from glucose-grown Escherichia coli oxidized glucose to gluconate in the presence of pyrroloquinoline quinone, a cofactor for glucose dehydrogenase [PMID 3926746]. A gluconolactonase (EC 3.1.1.17) has been partially characterized in Escherichia coli, but its D-gluconate product was not specifically identified [PMID 4625870] and no gene encoding this enzyme has been identified. D-gluconate can be degraded by a glucose utilization pathway that was described early [PMID 14882337], as shown in the pathway link. In addition, more recent work suggested possible excretion of D-gluconate although this compound was not specifically identified [PMID 20215780]. α-D-glucopyranose 1-phosphate is reversibly converted by phosphoglucomutase to α-D-glucose 6-phosphate. α-D-glucopyranose 1-phosphate is used in glycogen biosynthesis (see glycogen biosynthesis I (from ADP-D-Glucose)) and is produced during glycogen degradation (see glycogen degradation I). α-D-glucose 6-phosphate may spontaneously convert to β-D-glucose 6-phosphate in the physiological pH range [PMID 14275652]. In addition, a glucose-6-phosphate 1-epimerase had been identified in Escherichia coli ATCC 9637 that could catalyze this production of β-D-glucose 6-phosphate. Several phosphatases may catalyze the production of D-glucose (anomeric form unspecified) from α-D-glucopyranose 1-phosphate. The product of gene agp is a periplasmic enzyme that scavenges glucose and allows Escherichia coli to grow with glucose-1-phosphate as sole carbon source [PMID 1648777] and in [PMID 12782623]. Reviewed in Mayer, C. and W. Boos (2005) "Hexose/Pentose and Hexitol/Pentitol Metabolism." EcoSal module 3.4.1.

Steps:
1. H2O + α-D-glucopyranose 1-phosphate => phosphate + D-glucopyranose (EC 3.1.3.10; GLUCOSE-1-PHOSPHAT-RXN)
   no enzyme is linked to this step in the database
2. a ubiquinone [inner membrane (sensu Gram-negative Bacteria)] + D-glucopyranose [out] => an ubiquinol [inner membrane (sensu Gram-negative Bacteria)] + D-glucono-1,5-lactone [out] (EC 1.1.5.2; RXN0-6373)
   no enzyme is linked to this step in the database
3. D-glucono-1,5-lactone + H2O => H+ + D-gluconate (EC 3.1.1.17; GLUCONOLACT-RXN; spontaneous)
4. D-glucopyranose + ATP => D-glucopyranose 6-phosphate + ADP + H+ (EC 2.7.1.1, 2.7.1.2; GLUCOKIN-RXN)
   enzyme: hexokinase, encoded by AT1G47845, AT5G62573
   enzyme: hexokinase, encoded by HXK2 (AT2G19860); evidence: PMID 9014361, 10402427. Note: The Arabidopsis thaliana gene HXK2 was selected for its ability to complement the phenotype of the hxk1 hxk2 yeast double mutant, which completely lacks hexokinase (HXK) activity. The gene allowed the recombinant yeast strains to grown on media supplemented with fructose [PMID 9014361]. In spite of their ability to confer fructose utilization to the recombinant yeast, the enzyme encoded by this gene is unlikely to be a fructokinase as it is able to phosphorylate glucose (data not shown in [PMID 9014361]). A later study showed that its paralog Hexokinase-1 was indeed able to catalyze the phosphorylation of both glucose and fructose [PMID 10402427], although the enzyme shows a definite preference for the former. This, however, has not been demonstrated for the enzyme encoded by HXK2.
   enzyme: glucokinase, encoded by AT4G37840, AT3G20040, AT1G50460
   enzyme: hexokinase, encoded by HXK1 (AT4G29130); evidence: PMID 10402427, 9014361, 16376570. Note: The Arabidopsis thaliana gene HXK1 was selected for its ability to complement the phenotype of the hxk1 hxk2 yeast double mutant, which completely lacks hexokinase (HXK) activity. The gene allowed the recombinant yeast strains to grown on media supplemented with fructose [PMID 9014361]. In spite of their ability to confer fructose utilization to the recombinant yeast, the enzyme encoded by this gene is unlikely to be a fructokinase as it is able to phosphorylate glucose (data not shown [PMID 9014361]). However, a later study showed that the enzyme was indeed able to catalyze the phosphorylation of both glucose and fructose [PMID 10402427], although the enzyme shows a definite preference for the former.
   enzyme: glucokinase//fructokinase, encoded by AT1G47840
   follows step 1
5. α-D-glucopyranose 1-phosphate <=> D-glucopyranose 6-phosphate (EC 5.4.2.2; PHOSPHOGLUCMUT-RXN)
   enzyme: phosphoglucomutase, encoded by PGM (AT5G51820)
   enzyme: phosphoglucomutase (alpha-D-glucose-1,6-bisphosphate-dependent), encoded by AT5G17530, AT1G23190, AT1G70820, AT1G70730

Genes (17): AT1G47845, HXK2, HKL3, ATHXK4, AT5G62573, HKL1, HXK1, HXK3, PGM, AT5G17530, PGM3, AT1G70820, PGM2, AT2G25870, HIPL2, AT5G39970, AT1G74790
